MIBiG BGC0002559: lenoremycin

Organism: Streptomyces hygroscopicus (NCBI taxon 1912)
Biosynthetic class: PKS
Locus: MN071207.1
Annotation: completeness unknown, quality questionable.

Compounds
- lenoremycin: also called A-130A, J1-001-2; C47H78O13, 850.5442 Da; class Polyether polyketide; SMILES OC([C@@H](C)C[C@H](C(/C(C)=C/[C@H](C)[C@H]1O[C@]2(O[C@](C)([C@@H]3O[C@]4(O[C@@H]([C@H]5O[C@](CO)(O)[C@H](C)C[C@@H]5C)C[C@@H]4C)[C@H](C)CC3)CC2)[C@H](C)[C@H](O[C@@H]6O[C@H](C)[C@@H](OC)CC6)C1)=O)C)=O; database ids chemspider:4945810, chembl:CHEMBL4098414, pubchem:6441669

Genes, in cluster order
- jenT3 (QEA08882.1; 214 aa, + strand): JenT3. predicted role: regulatory
- jenT4 (QEA08883.1; 399 aa, - strand): JenT4
- jenT5 (QEA08884.1; 367 aa, - strand): JenT5
- jenR1 (QEA08885.1; 246 aa, - strand): JenR1. predicted role: regulatory
- jenR2 (QEA08886.1; 254 aa, - strand): JenR2. predicted role: regulatory
- jenA1 (QEA08887.1; 2878 aa, + strand): JenA1. predicted role: biosynthetic; domain order PKS_KS(Hybrid-KS) - PKS_AT - PKS_PP - PKS_KS(Modular-KS) - PKS_AT - PKS_DH - PKS_KR - ACP
- jenA2 (QEA08888.1; 2237 aa, + strand): JenA2. predicted role: biosynthetic; domain order PKS_Docking_Nterm - PKS_KS(Modular-KS) - PKS_AT - PKS_DH - PKS_ER - PKS_KR - PKS_PP - PKS_Docking_Cterm
- jenA3 (QEA08889.1; 4001 aa, + strand): JenA3. predicted role: biosynthetic; domain order PKS_Docking_Nterm - PKS_KS(Modular-KS) - PKS_AT - PKS_DH - PKS_KR - PKS_PP - PKS_KS(Modular-KS) - PKS_AT - PKS_DH - PKS_ER - PKS_KR - PKS_PP - PKS_Docking_Cterm
- jenA4 (QEA08890.1; 3892 aa, + strand): JenA4. predicted role: biosynthetic; domain order PKS_Docking_Nterm - PKS_KS(Modular-KS) - PKS_AT - PKS_DH - PKS_KR - ACP - PKS_KS(Modular-KS) - PKS_AT - PKS_DH - PKS_ER - PKS_KR - PKS_PP - PKS_Docking_Cterm
- jenA5 (QEA08891.1; 3950 aa, + strand): JenA5. predicted role: biosynthetic; domain order PKS_Docking_Nterm - PKS_KS(Modular-KS) - PKS_AT - PKS_DH - PKS_KR - ACP - PKS_KS(Modular-KS) - PKS_AT - PKS_DH - PKS_ER - PKS_KR - PKS_PP - PKS_Docking_Cterm
- jenA6 (QEA08892.1; 1648 aa, + strand): JenA6. predicted role: biosynthetic; domain order PKS_Docking_Nterm - PKS_KS(Modular-KS) - PKS_AT - PKS_KR - PKS_PP - PKS_Docking_Cterm
- jenM (QEA08893.1; 308 aa, + strand): JenM
- jenG4 (QEA08894.1; 332 aa, + strand): JenG4. predicted role: biosynthetic, additional; domains RmlD_sub_bind
- jenG3 (QEA08895.1; 434 aa, + strand): JenG3. predicted role: biosynthetic, additional; domains DegT_DnrJ_EryC1
- jenG2 (QEA08896.1; 330 aa, - strand): JenG2. predicted role: biosynthetic, additional; domain order NAD_binding_4
- jenG1 (QEA08897.1; 270 aa, - strand): JenG1. predicted role: biosynthetic, additional
- jenG5 (QEA08898.1; 423 aa, + strand): JenG5. predicted role: biosynthetic, additional; domains MGT
- jenA7 (QEA08899.1; 1658 aa, - strand): JenA7. predicted role: biosynthetic; domain order PKS_Docking_Nterm - PKS_KS(Modular-KS) - PKS_AT - PKS_KR - ACP - PKS_Docking_Cterm
- jenE (QEA08900.1; 293 aa, - strand): JenE. predicted role: biosynthetic, additional; domains PF00561, Abhydrolase_6
- jenA10 (QEA08901.1; 104 aa, - strand): JenA10. predicted role: biosynthetic, additional; domain order PKS_PP
- jenO (QEA08902.1; 478 aa, - strand): JenO. predicted role: biosynthetic, additional
- jenI (QEA08903.1; 302 aa, - strand): JenI
- jenP2 (QEA08904.1; 426 aa, + strand): JenP2. predicted role: biosynthetic, additional; domains p450
- jenA9 (QEA08905.1; 785 aa, - strand): JenA9. predicted role: biosynthetic; domain order PKS_KS(Modular-KS)
- jenA11 (QEA08906.1; 2167 aa, - strand): JenA11. predicted role: biosynthetic; domain order PKS_Docking_Nterm - PKS_KS(Modular-KS) - PKS_AT - PKS_DH - PKS_ER - PKS_KR - ACP - PKS_Docking_Cterm
- jenA8 (QEA08907.1; 3742 aa, - strand): JenA8. predicted role: biosynthetic; domain order PKS_Docking_Nterm - PKS_KS(Modular-KS) - PKS_AT - PKS_KR - PKS_PP - PKS_KS(Modular-KS) - PKS_AT - PKS_DH - PKS_ER - PKS_KR - PKS_PP - PKS_Docking_Cterm
- jenP1 (QEA08908.1; 383 aa, - strand): JenP1. predicted role: biosynthetic, additional; domains p450
- jenR3 (QEA08909.1; 336 aa, + strand): JenR3. predicted role: regulatory
- jenR4 (QEA08910.1; 316 aa, + strand): JenR4. predicted role: regulatory

References: doi:10.1021/acsptsci.8b00007